Organism: Homo sapiens
Source: CollecTRI2
Regulator class: candidate transcription cofactor
Content: signed links from curated resources and from text mining of abstracts (ExTRI2); counts in brackets are statements of an increase or a decrease

Activated targets (98):
- ABCB1 (ATP binding cassette subfamily B member 1): ExTRI2 (11 up, 0 down); PMID 27499034, 25823028, 17441731, 27593924, 20663232
- ABL1 (ABL proto-oncogene 1, non-receptor tyrosine kinase): ExTRI2 (4 up, 1 down); PMID 9109492, 10906134, 9583675, 22334513
- AKT1 (AKT serine/threonine kinase 1): ExTRI2 (26 up, 2 down); PMID 18439899, 19781633, 30262880, 18505846, 31679687, 25823028, 34982576, 36934664 and 17 more
- AKT3 (AKT serine/threonine kinase 3): ExTRI2; PMID 29090098
- ALDOA (aldolase, fructose-bisphosphate A): ExTRI2; PMID 35078861
- APOBEC3B (apolipoprotein B mRNA editing enzyme catalytic subunit 3B): ExTRI2 (3 up, 0 down); PMID 31914134, 33323971
- ATM (ATM serine/threonine kinase): ExTRI2 (8 up, 8 down); PMID 26722253, 27939942, 22863315, 25224041, 31164689, 26057167, 31189537, 19670642 and 7 more
- BBC3 (BCL2 binding component 3): ExTRI2; PMID 18602874
- BCL2 (BCL2 apoptosis regulator): ExTRI2 (5 up, 1 down); PMID 25348361, 29203385, 15493013, 19021771
- BECN1 (beclin 1): ExTRI2; PMID 27765904
- C1D (C1D nuclear receptor corepressor): ExTRI2; PMID 9679063
- CCL11 (C-C motif chemokine ligand 11): ExTRI2; PMID 25441643
- CCL2 (C-C motif chemokine ligand 2): ExTRI2; PMID 25441643
- CCNA2 (cyclin A2): ExTRI2; PMID 23166296
- CCNB1 (cyclin B1): ExTRI2 (3 up, 3 down); PMID 29382425, 32284347, 26221070
- CCND1 (cyclin D1): ExTRI2 (5 up, 0 down); PMID 36114572, 20562919, 23388457, 29203385, 25852083, 21881296
- CCND3 (cyclin D3): ExTRI2; PMID 20229177
- CD69 (CD69 molecule): ExTRI2; PMID 37149747
- CDK1 (cyclin dependent kinase 1): ExTRI2; PMID 29382425, 25925375
- CDK2 (cyclin dependent kinase 2): ExTRI2 (2 up, 0 down); PMID 21941773, 23166296
- CDKN1A (cyclin dependent kinase inhibitor 1A): ExTRI2 (10 up, 4 down); PMID 22190353, 8619835, 18439899, 25077978, 29382425, 12767922, 18602874, 9466699 and 1 more
- CFLAR (CASP8 and FADD like apoptosis regulator): ExTRI2 (3 up, 0 down); PMID 20663232, 19464267
- CHEK1 (checkpoint kinase 1): ExTRI2 (4 up, 0 down); PMID 23897887, 25918161, 24662822, 19339345, 37144518, 21487018
- CHEK2 (checkpoint kinase 2): ExTRI2 (7 up, 0 down); PMID 15668230, 24662822, 18957425, 25918161, 19339345, 28750002, 18955500, 19717351
- COL1A1 (collagen type I alpha 1 chain): ExTRI2; PMID 11514536
- DHFR (dihydrofolate reductase): ExTRI2 (3 up, 0 down); PMID 21214942, 25537274
- EGFL7 (EGF like domain multiple 7): ExTRI2; PMID 32191808
- EPAS1 (endothelial PAS domain protein 1): ExTRI2 (3 up, 0 down); PMID 27412013
- EPO (erythropoietin): ExTRI2 (2 up, 0 down); PMID 19826948
- ERCC5 (ERCC excision repair 5, endonuclease): ExTRI2; PMID 26338418
- FASN (fatty acid synthase): ExTRI2; PMID 23184344
- FOXO3 (forkhead box O3): ExTRI2 (2 up, 0 down); PMID 31679687, 33408118
- GATA3 (GATA binding protein 3): ExTRI2 (2 up, 0 down); PMID 25441643
- GLUL (glutamate-ammonia ligase): ExTRI2 (2 up, 0 down); PMID 19826948
- H2AX (H2A.X variant histone): ExTRI2 (2 up, 1 down); PMID 18755145, 36999484, 19339345, 30871194, 20205745
- HIF1A (hypoxia inducible factor 1 subunit alpha): ExTRI2 (3 up, 0 down); PMID 19021771, 15272235, 25294801, 23085754
- HMOX1 (heme oxygenase 1): ExTRI2; PMID 24094245
- HSF1 (heat shock transcription factor 1): ExTRI2; PMID 19021771
- HSP90AA1 (heat shock protein 90 alpha family class A member 1): ExTRI2; PMID 22753480, 19021771, 22270370
- HSPA4 (heat shock protein family A (Hsp70) member 4): ExTRI2 (2 up, 1 down); PMID 10329701, 23505488, 19021771
- HSPA8 (heat shock protein family A (Hsp70) member 8): ExTRI2; PMID 31980485, 38040710
- IFIT1 (interferon induced protein with tetratricopeptide repeats 1): ExTRI2; PMID 36311766
- IFIT2 (interferon induced protein with tetratricopeptide repeats 2): ExTRI2; PMID 36311766
- IFNA1 (interferon alpha 1): ExTRI2; PMID 25812014
- IFNA2 (interferon alpha 2): ExTRI2; PMID 22332739
- IGFBP3 (insulin like growth factor binding protein 3): ExTRI2 (6 up, 0 down); PMID 23557743, 25525174, 23178489, 17108124
- IL10 (interleukin 10): ExTRI2 (8 up, 0 down); PMID 18178819, 22053215
- IL13 (interleukin 13): ExTRI2; PMID 25441643
- IL18 (interleukin 18): ExTRI2; PMID 28362262
- IL2 (interleukin 2): ExTRI2 (2 up, 0 down); PMID 28750002, 14565858
- IL2RA (interleukin 2 receptor subunit alpha): ExTRI2; PMID 37149747
- IL4 (interleukin 4): ExTRI2; PMID 25441643
- IL5 (interleukin 5): ExTRI2; PMID 25441643
- IL6 (interleukin 6): ExTRI2 (4 up, 1 down); PMID 36311766, 25812014, 11136976, 23533581
- JTB (jumping translocation breakpoint): ExTRI2; PMID 35097256
- MAPK1 (mitogen-activated protein kinase 1): ExTRI2; PMID 18178819
- MAPK8 (mitogen-activated protein kinase 8): ExTRI2 (2 up, 1 down); PMID 11749722, 16319174
- MAPK9 (mitogen-activated protein kinase 9): ExTRI2; PMID 16319174
- MBP (myelin basic protein): ExTRI2; PMID 9003030
- MLIP (muscular LMNA interacting protein): ExTRI2; PMID 24886358
- MMP9 (matrix metallopeptidase 9): ExTRI2; PMID 28835051
- MST1 (macrophage stimulating 1): ExTRI2 (2 up, 0 down); PMID 31679687
- MYC (MYC proto-oncogene, bHLH transcription factor): ExTRI2 (17 up, 0 down); PMID 28835051, 8291090, 15929110, 18426604, 37116859, 25495526, 33565603, 34784501 and 2 more
- MYOG (myogenin): ExTRI2 (2 up, 0 down); PMID 37400716
- NDRG1 (N-myc downstream regulated 1): ExTRI2 (2 up, 0 down); PMID 31679687
- NHEJ1 (non-homologous end joining factor 1): ExTRI2; PMID 18644470, 21856774
- NR4A1 (nuclear receptor subfamily 4 group A member 1): ExTRI2; PMID 21659476, 31839999
- NR4A3 (nuclear receptor subfamily 4 group A member 3): ExTRI2; PMID 25852083, 36114572
- PANX1 (pannexin 1): ExTRI2; PMID 29222846
- PANX3 (pannexin 3): ExTRI2; PMID 29222846
- PARP1 (poly(ADP-ribose) polymerase 1): ExTRI2 (3 up, 4 down); PMID 35097256, 10467406, 15286704, 23775790, 11319607, 28087741
- PCNA (proliferating cell nuclear antigen): ExTRI2 (2 up, 0 down); PMID 29203385, 25852083
- PKM (pyruvate kinase M1/2): ExTRI2; PMID 35078861
- PNKP (polynucleotide kinase 3'-phosphatase): ExTRI2; PMID 21824916
- PRMT7 (protein arginine methyltransferase 7): ExTRI2; PMID 15699352
- PTK2B (protein tyrosine kinase 2 beta): ExTRI2 (5 up, 0 down); PMID 36934664, 22366497, 16785234, 32038792, 15262962
- PTTG1 (PTTG1 regulator of sister chromatid separation, securin): ExTRI2 (2 up, 0 down); PMID 32284347
- RAD51 (RAD51 recombinase): ExTRI2; PMID 31515237
- RBX1 (ring-box 1): ExTRI2 (2 up, 0 down); PMID 31562368
- RELN (reelin): ExTRI2; PMID 33615686
- RIPK1 (receptor interacting serine/threonine kinase 1): ExTRI2; PMID 28139737
- RPS6KB2 (ribosomal protein S6 kinase B2): ExTRI2; PMID 31288154
- RPTOR (regulatory associated protein of MTOR complex 1): ExTRI2; PMID 36906617
- SLC2A1 (solute carrier family 2 member 1): ExTRI2; PMID 21576354
- SNAI1 (snail family transcriptional repressor 1): ExTRI2; PMID 36632451
- SQSTM1 (sequestosome 1): ExTRI2; PMID 10922471
- SREBF1 (sterol regulatory element binding transcription factor 1): ExTRI2 (2 up, 0 down); PMID 23443243, 23184344
- TBX21 (T-box transcription factor 21): ExTRI2; PMID 25441643
- TP53 (tumor protein p53): ExTRI2 (41 up, 7 down); PMID 8291090, 9363941, 10446957, 8943020, 9006086, 10866294, 1406679, 9774685 and 44 more
- TP53BP1 (tumor protein p53 binding protein 1): ExTRI2; PMID 24021630, 36439467
- TPT1 (tumor protein, translationally-controlled 1): ExTRI2; PMID 22451927
- VCAM1 (vascular cell adhesion molecule 1): ExTRI2 (4 up, 0 down); PMID 20966071
- VCP (valosin containing protein): ExTRI2; PMID 16140914, 31386698, 23722536
- VIM (vimentin): ExTRI2; PMID 24282534, 34627777
- XRCC4 (X-ray repair cross complementing 4): ExTRI2 (3 up, 0 down); PMID 21856774, 9430729, 15177042, 25391321, 30247612, 14599745, 29482073, 9259561 and 3 more
- XRCC5 (X-ray repair cross complementing 5): ExTRI2 (2 up, 0 down); PMID 21228325, 19670642
- XRCC6 (X-ray repair cross complementing 6): ExTRI2; PMID 31672611
- YBX1 (Y-box binding protein 1): ExTRI2; PMID 36475703

Repressed targets (43):
- MAGEA4 (MAGE family member A4): ExTRI2; PMID 21951605
- TNFSF10 (TNF superfamily member 10): ExTRI2; PMID 28415690
- HLA-DRB4 (major histocompatibility complex, class II, DR beta 4): ExTRI2 (0 up, 2 down); PMID 19464267
- TNFRSF17 (TNF receptor superfamily member 17): ExTRI2; PMID 31558469
- PIM3 (Pim-3 proto-oncogene, serine/threonine kinase): ExTRI2; PMID 22282239
- MDM2 (MDM2 proto-oncogene): ExTRI2 (0 up, 3 down); PMID 15293784
- CXCR4 (C-X-C motif chemokine receptor 4): ExTRI2; PMID 31045644
- VEGFA (vascular endothelial growth factor A): ExTRI2 (2 up, 1 down); PMID 25294801
- TMBIM6 (transmembrane BAX inhibitor motif containing 6): ExTRI2 (1 up, 2 down); PMID 31919590
- LMX1A (LIM homeobox transcription factor 1 alpha): ExTRI2 (0 up, 2 down); PMID 24194952
- NR1H4 (nuclear receptor subfamily 1 group H member 4): ExTRI2; PMID 15293784
- IL12B (interleukin 12B): ExTRI2 (2 up, 1 down); PMID 25812014, 23533581
- NFE2L2 (NFE2 like bZIP transcription factor 2): ExTRI2 (1 up, 1 down); PMID 25264278, 24094245
- TNFRSF10B (TNF receptor superfamily member 10b): ExTRI2 (0 up, 5 down); PMID 28415690, 21513580, 20663232, 19464267
- POLI (DNA polymerase iota): ExTRI2 (0 up, 2 down); PMID 12530533
- HES5 (hes family bHLH transcription factor 5): ExTRI2; PMID 24194952
- PLK1 (polo like kinase 1): ExTRI2 (1 up, 1 down); PMID 24166892, 25925375
- PNPT1 (polyribonucleotide nucleotidyltransferase 1): ExTRI2; PMID 22815474
- BAX (BCL2 associated X, apoptosis regulator): ExTRI2 (1 up, 2 down); PMID 10677503, 19021771, 29203385
- LIG4 (DNA ligase 4): ExTRI2; PMID 15194694, 10608806
- PRKAA2 (protein kinase AMP-activated catalytic subunit alpha 2): ExTRI2 (3 up, 1 down); PMID 31983282, 22982065, 28467943
- DPYD (dihydropyrimidine dehydrogenase): ExTRI2; PMID 28851987
- EN1 (engrailed homeobox 1): ExTRI2; PMID 24194952
- WRN (WRN RecQ like helicase): ExTRI2 (1 up, 1 down); PMID 11889123, 20516064, 11477099
- FOXG1 (forkhead box G1): ExTRI2; PMID 24194952
- PTHLH (parathyroid hormone like hormone): ExTRI2; PMID 12727200
- ESR1 (estrogen receptor 1): ExTRI2 (1 up, 1 down); PMID 20219974, 7873451
- SOX2 (SRY-box transcription factor 2): ExTRI2; PMID 31603250, 34193614
- EXO1 (exonuclease 1): ExTRI2; PMID 31562368
- CDH1 (cadherin 1): ExTRI2; PMID 34627777
- CASP3 (caspase 3): ExTRI2; PMID 25348361
- RPL13A (ribosomal protein L13a): ExTRI2; PMID 22363758
- WWP2 (WW domain containing E3 ubiquitin protein ligase 2): ExTRI2; PMID 31048545
- PIM1 (Pim-1 proto-oncogene, serine/threonine kinase): ExTRI2; PMID 22282239
- HEY1 (hes related family bHLH transcription factor with YRPW motif 1): ExTRI2; PMID 24194952
- NANOG (Nanog homeobox): ExTRI2; PMID 31603250
- GSK3B (glycogen synthase kinase 3 beta): ExTRI2; PMID 20205745
- ATR (ATR checkpoint kinase): ExTRI2 (2 up, 1 down); PMID 26722253, 23897887, 31164689
- POU2F1 (POU class 2 homeobox 1): ExTRI2 (1 up, 1 down); PMID 17213819, 14612514
- RPA1 (replication protein A1): ExTRI2; PMID 8943020, 10473346, 8760901, 16103751, 9139719, 21487018
- CD274 (CD274 molecule): ExTRI2 (2 up, 2 down); PMID 37951196, 34980594, 35348737
- SSRP1 (structure specific recognition protein 1): ExTRI2; PMID 19372586
- MYT1L (myelin transcription factor 1 like): ExTRI2 (1 up, 1 down); PMID 31522595

Targets with no sign in the literature, given a positive sign by the database's default rules (62):
- DNTT (DNA nucleotidylexotransferase): ExTRI2; PMID 10395677
- EZH2 (enhancer of zeste 2 polycomb repressive complex 2 subunit): ExTRI2; PMID 24804542
- AIRE (autoimmune regulator): ExTRI2; PMID 22239103, 17997173
- RAD21 (RAD21 cohesin complex component): ExTRI2; PMID 11243849
- ITGB4 (integrin subunit beta 4): IntAct; PMID 26175416
- MMP8 (matrix metallopeptidase 8): ExTRI2; PMID 26017556
- DDR1 (discoidin domain receptor tyrosine kinase 1): ExTRI2; PMID 33364834
- FOS (Fos proto-oncogene, AP-1 transcription factor subunit): ExTRI2; PMID 8291090
- HNRNPA1 (heterogeneous nuclear ribonucleoprotein A1): ExTRI2; PMID 19656952
- CHAF1B (chromatin assembly factor 1 subunit B): ExTRI2; PMID 31869663
- FUS (FUS DNA/RNA binding protein): ExTRI2; PMID 36606141
- NFKBIA (NFKB inhibitor alpha): ExTRI2; PMID 9632806
- ETS1 (ETS proto-oncogene 1, transcription factor): ExTRI2; PMID 19836356
- HSPG2 (heparan sulfate proteoglycan 2): ExTRI2; PMID 26017556
- FOXM1 (forkhead box M1): ExTRI2; PMID 32606803
- AR (androgen receptor): ExTRI2; PMID 37751307, 16619263
- EIF2S2 (eukaryotic translation initiation factor 2 subunit beta): ExTRI2; PMID 9442054
- NABP2 (nucleic acid binding protein 2): ExTRI2; PMID 28448822
- AURKA (aurora kinase A): ExTRI2; PMID 33404279
- RASA1 (RAS p21 protein activator 1): ExTRI2; PMID 34897876
- GREB1 (growth regulating estrogen receptor binding 1): IntAct; PMID 25303530
- SERPINA3 (serpin family A member 3): ExTRI2; PMID 26017556
- ROCK2 (Rho associated coiled-coil containing protein kinase 2): IntAct; PMID 26175416
- CS (citrate synthase): ExTRI2; PMID 8827746
- IFI16 (interferon gamma inducible protein 16): ExTRI2; PMID 34144993
- POLL (DNA polymerase lambda): ExTRI2; PMID 28109743
- UGT2B17 (UDP glucuronosyltransferase family 2 member B17): IntAct; PMID 26175416
- HSPA1A (heat shock protein family A (Hsp70) member 1A): ExTRI2; PMID 10866294
- SCARNA2 (small Cajal body-specific RNA 2): ExTRI2; PMID 35197472
- STAU2 (staufen double-stranded RNA binding protein 2): ExTRI2; PMID 26843428
- CRY1 (cryptochrome circadian regulator 1): ExTRI2; PMID 24158435
- DEAF1 (DEAF1 transcription factor): ExTRI2; PMID 22442688
- RPA2 (replication protein A2): ExTRI2; PMID 9295339, 32805318, 15060176
- HNRNPU (heterogeneous nuclear ribonucleoprotein U): ExTRI2; PMID 19351595, 25030905, 27303920
- TBC1D15 (TBC1 domain family member 15): ExTRI2; PMID 38045047
- LAMA4 (laminin subunit alpha 4): ExTRI2; PMID 11448237
- NUCKS1 (nuclear casein kinase and cyclin dependent kinase substrate 1): ExTRI2; PMID 28011258
- IRAK1 (interleukin 1 receptor associated kinase 1): ExTRI2; PMID 25812014
- PDX1 (pancreatic and duodenal homeobox 1): ExTRI2; PMID 16166097
- CHAF1A (chromatin assembly factor 1 subunit A): ExTRI2; PMID 21209461
- PREX1 (phosphatidylinositol-3,4,5-trisphosphate dependent Rac exchange factor 1): IntAct; PMID 26175416
- CHUK (component of inhibitor of nuclear factor kappa B kinase complex): ExTRI2; PMID 25812014
- EGR1 (early growth response 1): ExTRI2; PMID 8827746, 34562454
- ILF2 (interleukin enhancer binding factor 2): ExTRI2; PMID 9442054
- CLSPN (claspin): ExTRI2; PMID 24500207
- HMGA1 (high mobility group AT-hook 1): ExTRI2; PMID 27723831
- GOLPH3 (golgi phosphoprotein 3): ExTRI2; PMID 29593073, 25634214
- BRCA2 (BRCA2 DNA repair associated): ExTRI2; PMID 24556366
- DCLRE1A (DNA cross-link repair 1A): ExTRI2; PMID 19423708
- NPEPPS (aminopeptidase puromycin sensitive): ExTRI2; PMID 28399576
- NR0B2 (nuclear receptor subfamily 0 group B member 2): ExTRI2; PMID 19720831
- FOXA2 (forkhead box A2): ExTRI2; PMID 19478084
- CABIN1 (calcineurin binding protein 1): ExTRI2; PMID 28750002
- RAD50 (RAD50 double strand break repair protein): ExTRI2; PMID 24556366
- ILF3 (interleukin enhancer binding factor 3): ExTRI2; PMID 9442054
- SMC1A (structural maintenance of chromosomes 1A): ExTRI2; PMID 19339345
- SRF (serum response factor): ExTRI2; PMID 8407951
- FBLN1 (fibulin 1): ExTRI2; PMID 26017556
- MIR375 (microRNA 375): ExTRI2; PMID 32606803
- BRCA1 (BRCA1 DNA repair associated): ExTRI2; PMID 24556366
- TAF7 (TATA-box binding protein associated factor 7): ExTRI2; PMID 36906617
- IRF3 (interferon regulatory factor 3): ExTRI2; PMID 11867762

Regulator: PRKDC (protein kinase, DNA-activated, catalytic subunit)
